Pathway figure: Identification of a miRSNP Regulatory Axis in Abdominal Aortic Aneurysm by a Network and Pathway-Based Integrative Analysis
Paper: Identification of a miRSNP Regulatory Axis in Abdominal Aortic Aneurysm by a Network and Pathway-Based Integrative Analysis. Shenrong Liu, et al. Oxid Med Cell Longev. 2022;2022:8776566. PMC9586150, F3
Candidate Homo sapiens genes, from OCR of the figure and alias matching: SPARC, MYLK, TGFBR1, LIMK1, PTEN, POR, PIGS, CCND1, VCAN, F3, ADRB2, TOX, APP, LEP, COL3A1, MAX, BMP2, GNG2, FOS
Candidate Mus musculus genes, from OCR of the figure and alias matching: Sparc, Mylk, Tgfbr1, Limk1, Pten, Itpr1, Por, Pigs, Ccnd1, Vcan, F3, Adrb2, Tox, ap, App, Lep, Col3a1, Max, Bmp2, Gng2, Fos

Caption: The relationship between miRNAs and target genes. (a) Network diagram showing the relationship between miRNAs and target genes. Pink indicates miRNA, and blue indicates miRNA target genes. The size of the shape indicates the degree of connectivity (the larger is the shape, the higher is the degree of connectivity). (b) Network diagram showing the relationship between miRNAs and pathways with enriched target genes. Blue represents miRNA, and orange represents the KEGG pathway. The size of the shape indicates the degree of connectivity; the larger is the shape, the higher is the degree of connectivity. The thickness of the line indicates the degree of enrichment; the thicker is the line, the more enrichment of the miRNA target gene in the pathway.
